HBA1-HBG1 complex
Homo sapiens, CORUM

Synonyms: HBA1-HBG-T1; Fetal hemoglobin HbF complex
Functions: hemoglobin complex; carbon dioxide transport; oxygen transport
Purification: x-ray crystallography
Reference: PMID 11514664

Subunits (2):
- HBA1 (hemoglobin subunit alpha 1): Hemoglobin subunit alpha; 2 copies
- HBG1 (hemoglobin subunit gamma 1): Hemoglobin subunit gamma-1; 2 copies
